1-acyl-2-(9Z,12Z-octadecadienoyl)-3-[alpha-D-galactosyl-(1->6)-beta-D-galactosyl]-sn-glycerol + 2 reduced [2Fe-2S]-[ferredoxin] + O2 + 2 H(+) = 1-acyl-2-(9Z,12Z,15Z-octadecatrienoyl)-3-[alpha-D-galactosyl-(1->6)-beta-D-galactosyl]-sn-glycerol + 2 oxidized [2Fe-2S]-[ferredoxin] + 2 H2O
Rhea reaction RHEA:66512

Left side:
- 1-acyl-2-(9Z,12Z-octadecadienoyl)-3-[alpha-D-galactosyl-(1->6)-beta-D-galactosyl]-sn-glycerol [1-acyl-2-linoleoyl-3-[α-D-galactosyl-(1→6)-β-D-galactosyl]-sn-glycerol]: CHEBI:167149; formula C34H57O15R, charge 0; SMILES *C(=O)OC[C@H](CO[C@@H]1O[C@H](CO[C@H]2O[C@H](CO)[C@H](O)[C@H](O)[C@H]2O)[C@H](O)[C@H](O)[C@H]1O)OC(=O)CCCCCCC/C=C\C/C=C\CCCCC
- O2 [dioxygen]: CHEBI:15379; formula O2, charge 0; SMILES O=O
- 2 x reduced [2Fe-2S]-[ferredoxin]: GENERIC:10001; reactive part [2Fe-2S](1+) (CHEBI:33738)
- 2 x H(+) [hydron]: CHEBI:15378; formula H, charge 1; SMILES [H+]
Right side:
- 1-acyl-2-(9Z,12Z,15Z-octadecatrienoyl)-3-[alpha-D-galactosyl-(1->6)-beta-D-galactosyl]-sn-glycerol [1-acyl-2-α-linolenoyl-3-[α-D-galactosyl-(1→6)-β-D-galactosyl]-sn-glycerol]: CHEBI:167129; formula C34H55O15R, charge 0; SMILES *C(=O)OC[C@H](CO[C@@H]1O[C@H](CO[C@H]2O[C@H](CO)[C@H](O)[C@H](O)[C@H]2O)[C@H](O)[C@H](O)[C@H]1O)OC(=O)CCCCCCC/C=C\C/C=C\C/C=C\CC
- 2 x oxidized [2Fe-2S]-[ferredoxin]: GENERIC:10000; reactive part [2Fe-2S](2+) (CHEBI:33737)
- 2 x H2O [water]: CHEBI:15377; formula H2O, charge 0; SMILES O
Reaction SMILES (left to right): *C(=O)OC[C@H](CO[C@@H]1O[C@H](CO[C@H]2O[C@H](CO)[C@H](O)[C@H](O)[C@H]2O)[C@H](O)[C@H](O)[C@H]1O)OC(=O)CCCCCCC/C=C\C/C=C\CCCCC.S1[Fe]S[Fe+]1.S1[Fe]S[Fe+]1.O=O.[H+].[H+]>>*C(=O)OC[C@H](CO[C@@H]1O[C@H](CO[C@H]2O[C@H](CO)[C@H](O)[C@H](O)[C@H]2O)[C@H](O)[C@H](O)[C@H]1O)OC(=O)CCCCCCC/C=C\C/C=C\C/C=C\CC.S1[Fe+]S[Fe+]1.S1[Fe+]S[Fe+]1.[H]O[H].[H]O[H]
Status: approved, chemically balanced.
Gene Ontology function: GO:0102993 sn-2 acyl-lipid omega-3 desaturase (ferredoxin) activity
Specific form of: a (9Z,12Z)-octadecadienoyl-containing glycerolipid + 2 reduced [2Fe-2S]-[ferredoxin] + O2 + 2 H(+) = (9Z,12Z,15Z)-octadecatrienoyl-containing glycerolipid + 2 oxidized [2Fe-2S]-[ferredoxin] + 2 H2O (RHEA:46408)

Literature: PMID:8226956, PMID:17064923, PMID:12232435
